phenyl cobamide 5'-phosphate (cpd32263) in ModelSEED biochemistry

formula C69H95CoN16O21P2, charge -2, mass 1605.482; SMILES CC1=C2[N]3[C@H]([C@H](CC(N)=O)[C@@]2(C)CCC(=O)NC[C@@H](C)OP(=O)([O-])O[C@H]2[C@@H](O)[C@@H](Oc4ccccc4)O[C@@H]2COP(=O)([O-])[O-])[C@]2(C)[N+]4=C(C(C)=C5[N+]6=C(C=C7[N+](=C1[C@@H](CCC(N)=O)C7(C)C)[Co-2]364[CH2][C@H]1O[C@@H](n3cnc4c(N)ncnc43)[C@H](O)[C@@H]1O)[C@@H](CCC(N)=O)[C@]5(C)CC(N)=O)[C@@H](CCC(N)=O)[C@]2(C)CC(N)=O; InChIKey OMHFBEQFLVSFDA-SVTOEGCSSA-K

Synonyms: phenyl-Cobeta-adenosylcobamide 5'-phosphate

MetaCyc CPD-20827

Formed in:
- Adenosylcobinamide-GDP + Phenyl 5-phospho-alpha-D-ribofuranoside <=> H+ + GMP + phenyl cobamide 5'-phosphate (rxn48351)
Consumed in:
- H2O + phenyl cobamide 5'-phosphate <=> Phosphate + phenyl cobamide (rxn44640)